Published model iMA945: Inositol phosphate metabolism
Organism: an organism that the file does not name
3 reactions.
The model file names no subsystems; reactions are grouped by the subsystem or pathway that their identifiers have in BiGG, VMH, KEGG or MetaCyc, so a group may be only a fragment of its pathway.

1. 5-Deoxy-glucuranate isomerase (R08503)
   C16737 -> C06892  (cytoplasm)

2. ATP:5-dehydro-2-deoxy-D-gluconate 6-phosphotransferase (R05661)
   C06892 + atp -> C06893 + adp  (cytoplasm)

3. 2-Deoxy-5-keto-D-gluconic acid 6-phosphate Dihydroxyacetone phosphate-lyase (R05378)
   C06893 -> dhap + msa  (cytoplasm)